A pathway curated in 10 organisms.

Sub-pathway: glycerone phosphate from glycerol (oxidative route)
Step 1 of 2:
- Glycerol dehydrogenase (EC 1.1.1.6), 5 proteins: glycerol + NAD(+) = dihydroxyacetone + NADH + H(+)
- Glycerol dehydrogenase 1 (EC 1.1.1.6), 1 protein: glycerol + NAD(+) = dihydroxyacetone + NADH + H(+)
- Glycerol dehydrogenase (EC 1.1.1.6, 1.1.1.75), 1 protein: glycerol + NAD(+) = dihydroxyacetone + NADH + H(+); hydroxyacetone + NADH + H(+) = (S)-propane-1,2-diol + NAD(+); (R)-1-aminopropan-2-ol + NAD(+) = aminoacetone + NADH + H(+)
Step 2 of 2:
- Dihydroxyacetone kinase 1 (EC 2.7.1.28, 2.7.1.29), 2 proteins: dihydroxyacetone + ATP = dihydroxyacetone phosphate + ADP + H(+); D-glyceraldehyde + ATP = D-glyceraldehyde 3-phosphate + ADP + H(+)
- Dihydroxyacetone kinase 2 (EC 2.7.1.28, 2.7.1.29), 2 proteins: dihydroxyacetone + ATP = dihydroxyacetone phosphate + ADP + H(+); D-glyceraldehyde + ATP = D-glyceraldehyde 3-phosphate + ADP + H(+)
- Dihydroxyacetone kinase (EC 2.7.1.28, 2.7.1.29), 2 proteins: dihydroxyacetone + ATP = dihydroxyacetone phosphate + ADP + H(+); D-glyceraldehyde + ATP = D-glyceraldehyde 3-phosphate + ADP + H(+)
- Dihydroxyacetone kinase (EC 2.7.1.29), 1 protein: dihydroxyacetone + ATP = dihydroxyacetone phosphate + ADP + H(+)

Pathway: glycerol fermentation (polyol metabolism).
